MNXR168594: reaction in the MetaNetX namespace

Reaction: (R)-carnitine + 3-hydroxybutanoyl-CoA = O-3-hydroxybutanoyl-(R)-carnitine + CoA
Mass and charge balanced.
Compounds:
- (R)-carnitine (MNXM1105737; chebi:16347), C7H15NO3, charge 0, SMILES C[N+](C)(C)C[C@H](O)CC(=O)[O-]
- 3-hydroxybutanoyl-CoA (MNXM1364141; chebi:78611), C25H38N7O18P3S, charge -4, SMILES CC(O)CC(=O)SCCNC(=O)CCNC(=O)[C@H](O)C(C)(C)COP(=O)([O-])OP(=O)([O-])OC[C@H]1O[C@@H](N2C=NC3=C2N=CN=C3N)[C@H](O)[C@@H]1OP(=O)([O-])[O-]
- O-3-hydroxybutanoyl-(R)-carnitine (MNXM117467; chebi:84842), C11H21NO5, charge 0, SMILES CC(O)CC(=O)O[C@H](CC(=O)[O-])C[N+](C)(C)C
- CoA (MNXM727276; chebi:57287), C21H32N7O16P3S, charge -4, SMILES CC(C)(COP(=O)([O-])OP(=O)([O-])OC[C@H]1O[C@@H](N2C=NC3=C2N=CN=C3N)[C@H](O)[C@@H]1OP(=O)([O-])[O-])[C@@H](O)C(=O)NCCC(=O)NCCS

The same reaction in each source database:
- Rhea 45000: 3-hydroxybutanoyl-CoA + (R)-carnitine = O-3-hydroxybutanoyl-(R)-carnitine + CoA
